superpathway of purine nucleotides de novo biosynthesis II
Organism: Saccharomyces cerevisiae S288C
Type: Gene Ontology causal activity model

Steps, upstream to downstream:
1. amidophosphoribosyltransferase activity, enabled by ADE4 [GO_REF:0000123]
   water + 5-O-phosphonato-alpha-D-ribofuranosyl diphosphate(5-) + L-glutamine zwitterion => diphosphoric acid + L-glutamate(1-) + 5-phospho-beta-D-ribosylaminium(1-) [GO_REF:0000123]
   occurs in: cytosol [GO_REF:0000123]
   part of: purine nucleotide biosynthetic process [GO_REF:0000123]
   provides input for step 2 (ADE57 phosphoribosylamine-glycine ligase activity) [GO_REF:0000123]
2. phosphoribosylamine-glycine ligase activity, enabled by ADE57 [GO_REF:0000123]
   ATP(4-) + glycine zwitterion + 5-phospho-beta-D-ribosylaminium(1-) => hydron + hydrogenphosphate + ADP(3-) + N(1)-(5-phospho-D-ribosyl)glycinamide(1-) [GO_REF:0000123]
   occurs in: cytosol [GO_REF:0000123]
   part of: purine nucleotide biosynthetic process [GO_REF:0000123]
   provides input for step 3 (ADE8 phosphoribosylglycinamide formyltransferase activity) [GO_REF:0000123]
3. phosphoribosylglycinamide formyltransferase activity, enabled by ADE8 [GO_REF:0000123]
   10-formyltetrahydrofolyl-(Glu)n polyanion + N(1)-(5-phospho-D-ribosyl)glycinamide(1-) => hydron + N(2)-formyl-N(1)-(5-phospho-D-ribosyl)glycinamide(2-) + chemical entity [GO_REF:0000123]
   occurs in: cytosol [GO_REF:0000123]
   part of: purine nucleotide biosynthetic process [GO_REF:0000123]
   provides input for step 4 (ADE6 phosphoribosylformylglycinamidine synthase activity) [GO_REF:0000123]
4. phosphoribosylformylglycinamidine synthase activity, enabled by ADE6 [GO_REF:0000123]
   water + ATP(4-) + L-glutamine zwitterion + N(2)-formyl-N(1)-(5-phospho-D-ribosyl)glycinamide(2-) => hydron + 2-formamido-N(1)-(5-phospho-D-ribosyl)acetamidine + L-glutamate(1-) + hydrogenphosphate + ADP(3-) [GO_REF:0000123]
   occurs in: cytosol [GO_REF:0000123]
   part of: purine nucleotide biosynthetic process [GO_REF:0000123]
   provides input for step 5 (ADE57 phosphoribosylformylglycinamidine cyclo-ligase activity)
5. phosphoribosylformylglycinamidine cyclo-ligase activity, enabled by ADE57 [GO_REF:0000123]
   2-formamido-N(1)-(5-phospho-D-ribosyl)acetamidine + ATP(4-) => 5-amino-1-(5-phosphonato-beta-D-ribosyl)imidazol-3-ium + hydron + hydrogenphosphate + ADP(3-) [GO_REF:0000123]
   occurs in: cytosol [GO_REF:0000123]
   part of: purine nucleotide biosynthetic process [GO_REF:0000123]
   provides input for step 6 (ADE2 phosphoribosylaminoimidazole carboxylase activity) [GO_REF:0000123]
6. phosphoribosylaminoimidazole carboxylase activity, enabled by ADE2 [GO_REF:0000123]
   5-amino-1-(5-phosphonato-beta-D-ribosyl)imidazol-3-ium + carbon dioxide => hydron + 5-amino-1-(5-phosphonato-D-ribosyl)imidazole-4-carboxylate [GO_REF:0000123]
   occurs in: cytosol [GO_REF:0000123]
   part of: purine nucleotide biosynthetic process [GO_REF:0000123]
   provides input for step 7 (ADE1 phosphoribosylaminoimidazolesuccinocarboxamide synthase activity) [GO_REF:0000123]
7. phosphoribosylaminoimidazolesuccinocarboxamide synthase activity, enabled by ADE1 [GO_REF:0000123]
   L-aspartate(1-) + ATP(4-) + 5-amino-1-(5-phosphonato-D-ribosyl)imidazole-4-carboxylate => hydron + hydrogenphosphate + ADP(3-) + SAICAR(4-) [GO_REF:0000123]
   occurs in: cytosol [GO_REF:0000123]
   part of: purine nucleotide biosynthetic process [GO_REF:0000123]
   provides input for step 8 (ADE13 N6-(1,2-dicarboxyethyl)AMP AMP-lyase (fumarate-forming) activity) [GO_REF:0000123]
8. N6-(1,2-dicarboxyethyl)AMP AMP-lyase (fumarate-forming) activity, enabled by ADE13 [GO_REF:0000123]
   SAICAR(4-) => fumarate(2-) + 5-amino-1-(5-phospho-D-ribosyl)imidazole-4-carboxamide(2-) [GO_REF:0000123]
   occurs in: cytosol [GO_REF:0000123]
   part of: purine nucleotide biosynthetic process [GO_REF:0000123]
   provides input for step 10 (ADE16 phosphoribosylaminoimidazolecarboxamide formyltransferase activity) [GO_REF:0000123]; step 9 (ADE17 phosphoribosylaminoimidazolecarboxamide formyltransferase activity) [GO_REF:0000123]
9. phosphoribosylaminoimidazolecarboxamide formyltransferase activity, enabled by ADE17 [GO_REF:0000123]
   5-amino-1-(5-phospho-D-ribosyl)imidazole-4-carboxamide(2-) + 10-formyltetrahydrofolyl-(Glu)n polyanion => 5-formamido-1-(5-phospho-D-ribosyl)imidazole-4-carboxamide(2-) + chemical entity [GO_REF:0000123]
   occurs in: cytosol [GO_REF:0000123]
   part of: purine nucleotide biosynthetic process [GO_REF:0000123]
   provides input for step 12 (ADE16 IMP cyclohydrolase activity) [GO_REF:0000123]; step 11 (ADE17 IMP cyclohydrolase activity) [GO_REF:0000123]
10. phosphoribosylaminoimidazolecarboxamide formyltransferase activity, enabled by ADE16 [GO_REF:0000123]
   10-formyltetrahydrofolyl-(Glu)n polyanion + 5-amino-1-(5-phospho-D-ribosyl)imidazole-4-carboxamide(2-) => chemical entity + 5-formamido-1-(5-phospho-D-ribosyl)imidazole-4-carboxamide(2-) [GO_REF:0000123]
   occurs in: cytosol [GO_REF:0000123]
   part of: purine nucleotide biosynthetic process [GO_REF:0000123]
   provides input for step 12 (ADE16 IMP cyclohydrolase activity) [GO_REF:0000123]; step 11 (ADE17 IMP cyclohydrolase activity) [GO_REF:0000123]
11. IMP cyclohydrolase activity, enabled by ADE17 [GO_REF:0000123]
   5-formamido-1-(5-phospho-D-ribosyl)imidazole-4-carboxamide(2-) => IMP(2-) + water [GO_REF:0000123]
   occurs in: cytosol [GO_REF:0000123]
   part of: purine nucleotide biosynthetic process [GO_REF:0000123]
   provides input for step 22 (ADE12 adenylosuccinate synthase activity) [GO_REF:0000123]; step 15 (IMD2 IMP dehydrogenase activity) [GO_REF:0000123]; step 14 (IMD3 IMP dehydrogenase activity) [GO_REF:0000123]; step 13 (IMD4 IMP dehydrogenase activity) [GO_REF:0000123]
12. IMP cyclohydrolase activity, enabled by ADE16 [GO_REF:0000123]
   5-formamido-1-(5-phospho-D-ribosyl)imidazole-4-carboxamide(2-) => water + IMP(2-) [GO_REF:0000123]
   occurs in: cytosol [GO_REF:0000123]
   part of: purine nucleotide biosynthetic process [GO_REF:0000123]
   provides input for step 22 (ADE12 adenylosuccinate synthase activity) [GO_REF:0000123]; step 15 (IMD2 IMP dehydrogenase activity) [GO_REF:0000123]; step 14 (IMD3 IMP dehydrogenase activity) [GO_REF:0000123]; step 13 (IMD4 IMP dehydrogenase activity) [GO_REF:0000123]
13. IMP dehydrogenase activity, enabled by IMD4 [GO_REF:0000123]
   IMP(2-) + NAD(1-) + water => 5'-xanthylate(2-) + hydron + NADH(2-) [GO_REF:0000123]
   occurs in: cytosol [GO_REF:0000123]
   part of: purine nucleotide biosynthetic process [GO_REF:0000123]
   provides input for step 16 (GUA1 GMP synthase (glutamine-hydrolyzing) activity) [GO_REF:0000123]
14. IMP dehydrogenase activity, enabled by IMD3 [GO_REF:0000123]
   IMP(2-) + NAD(1-) + water => 5'-xanthylate(2-) + hydron + NADH(2-) [GO_REF:0000123]
   occurs in: cytosol [GO_REF:0000123]
   part of: purine nucleotide biosynthetic process [GO_REF:0000123]
   provides input for step 16 (GUA1 GMP synthase (glutamine-hydrolyzing) activity) [GO_REF:0000123]
15. IMP dehydrogenase activity, enabled by IMD2 [GO_REF:0000123]
   water + NAD(1-) + IMP(2-) => hydron + 5'-xanthylate(2-) + NADH(2-) [GO_REF:0000123]
   occurs in: cytosol [GO_REF:0000123]
   part of: purine nucleotide biosynthetic process [GO_REF:0000123]
   provides input for step 16 (GUA1 GMP synthase (glutamine-hydrolyzing) activity) [GO_REF:0000123]
16. GMP synthase (glutamine-hydrolyzing) activity, enabled by GUA1 [GO_REF:0000123]
   water + ATP(4-) + 5'-xanthylate(2-) + L-glutamine zwitterion => hydron + diphosphoric acid + L-glutamate(1-) + adenosine 5'-monophosphate(2-) + guanosine 5'-monophosphate(2-) [GO_REF:0000123]
   occurs in: cytosol [GO_REF:0000123]
   part of: purine nucleotide biosynthetic process [GO_REF:0000123]
   provides input for step 17 (GUK1 GMP kinase activity) [GO_REF:0000123]
17. GMP kinase activity, enabled by GUK1 [GO_REF:0000123]
   ATP(4-) + guanosine 5'-monophosphate(2-) => ADP(3-) + GDP(3-) [GO_REF:0000123]
   occurs in: cytosol [GO_REF:0000123]
   part of: purine nucleotide biosynthetic process [GO_REF:0000123]
   provides input for step 21 (YNK1 nucleoside diphosphate kinase activity) [GO_REF:0000123]; step 19 (CPX-1102 ribonucleoside-diphosphate reductase activity, thioredoxin disulfide as acceptor) [GO_REF:0000123]; step 18 (CPX-1103 ribonucleoside-diphosphate reductase activity, thioredoxin disulfide as acceptor)
18. ribonucleoside-diphosphate reductase activity, thioredoxin disulfide as acceptor, enabled by CPX-1103 [GO_REF:0000123]
   GDP(3-) + thioredoxin dithiol => dGDP(3-) + thioredoxin disulfide + water [GO_REF:0000123]
   occurs in: cytosol [GO_REF:0000123]
   part of: purine nucleotide biosynthetic process
   provides input for step 20 (YNK1 nucleoside diphosphate kinase activity)
19. ribonucleoside-diphosphate reductase activity, thioredoxin disulfide as acceptor, enabled by CPX-1102 [GO_REF:0000123]
   GDP(3-) + thioredoxin dithiol => water + dGDP(3-) + thioredoxin disulfide [GO_REF:0000123]
   occurs in: cytosol [GO_REF:0000123]
   part of: purine nucleotide biosynthetic process [GO_REF:0000123]
   provides input for step 20 (YNK1 nucleoside diphosphate kinase activity)
20. nucleoside diphosphate kinase activity, enabled by YNK1 [GO_REF:0000123]
   ATP(4-) + dGDP(3-) => ADP(3-) + dGTP(4-) [GO_REF:0000123]
   occurs in: cytosol [GO_REF:0000123]
   part of: purine nucleotide biosynthetic process [GO_REF:0000123]
21. nucleoside diphosphate kinase activity, enabled by YNK1 [GO_REF:0000123]
   ATP(4-) + GDP(3-) => GTP(4-) + ADP(3-) [GO_REF:0000123]
   occurs in: cytosol [GO_REF:0000123]
   part of: purine nucleotide biosynthetic process [GO_REF:0000123]
22. adenylosuccinate synthase activity, enabled by ADE12 [GO_REF:0000123]
   L-aspartate(1-) + GTP(4-) + IMP(2-) => hydron + hydrogenphosphate + N(6)-(1,2-dicarboxylatoethyl)-AMP(4-) + GDP(3-) [GO_REF:0000123]
   occurs in: cytosol [GO_REF:0000123]
   part of: purine nucleotide biosynthetic process [GO_REF:0000123]
   provides input for step 23 (ADE13 N6-(1,2-dicarboxyethyl)AMP AMP-lyase (fumarate-forming) activity) [GO_REF:0000123]
23. N6-(1,2-dicarboxyethyl)AMP AMP-lyase (fumarate-forming) activity, enabled by ADE13 [GO_REF:0000123]
   N(6)-(1,2-dicarboxylatoethyl)-AMP(4-) => fumarate(2-) + adenosine 5'-monophosphate(2-) [GO_REF:0000123]
   occurs in: cytosol [GO_REF:0000123]
   part of: purine nucleotide biosynthetic process [GO_REF:0000123]
   provides input for step 25 (ADK1 AMP kinase activity) [GO_REF:0000123]; step 24 (ADK2 AMP kinase activity) [GO_REF:0000123]
24. AMP kinase activity, enabled by ADK2 [GO_REF:0000123]
   adenosine 5'-monophosphate(2-) + ATP(4-) => ADP(3-) [GO_REF:0000123]
   occurs in: cytosol [GO_REF:0000123]
   part of: purine nucleotide biosynthetic process [GO_REF:0000123]
   provides input for step 27 (CPX-1102 ribonucleoside-diphosphate reductase activity, thioredoxin disulfide as acceptor) [GO_REF:0000123]; step 26 (CPX-1103 ribonucleoside-diphosphate reductase activity, thioredoxin disulfide as acceptor) [GO_REF:0000123]
25. AMP kinase activity, enabled by ADK1 [GO_REF:0000123]
   ATP(4-) + adenosine 5'-monophosphate(2-) => ADP(3-) [GO_REF:0000123]
   occurs in: cytosol [GO_REF:0000123]
   part of: purine nucleotide biosynthetic process [GO_REF:0000123]
   provides input for step 27 (CPX-1102 ribonucleoside-diphosphate reductase activity, thioredoxin disulfide as acceptor) [GO_REF:0000123]; step 26 (CPX-1103 ribonucleoside-diphosphate reductase activity, thioredoxin disulfide as acceptor) [GO_REF:0000123]
26. ribonucleoside-diphosphate reductase activity, thioredoxin disulfide as acceptor, enabled by CPX-1103 [GO_REF:0000123]
   ADP(3-) + thioredoxin dithiol => dADP(3-) + water + thioredoxin disulfide [GO_REF:0000123]
   occurs in: cytosol [GO_REF:0000123]
   part of: purine nucleotide biosynthetic process [GO_REF:0000123]
   provides input for step 28 (YNK1 nucleoside diphosphate kinase activity) [GO_REF:0000123]
27. ribonucleoside-diphosphate reductase activity, thioredoxin disulfide as acceptor, enabled by CPX-1102 [GO_REF:0000123]
   ADP(3-) + thioredoxin dithiol => water + dADP(3-) + thioredoxin disulfide [GO_REF:0000123]
   occurs in: cytosol [GO_REF:0000123]
   part of: purine nucleotide biosynthetic process [GO_REF:0000123]
   provides input for step 28 (YNK1 nucleoside diphosphate kinase activity) [GO_REF:0000123]
28. nucleoside diphosphate kinase activity, enabled by YNK1 [GO_REF:0000123]
   ATP(4-) + dADP(3-) => ADP(3-) + dATP(4-) [GO_REF:0000123]
   occurs in: cytosol [GO_REF:0000123]
   part of: purine nucleotide biosynthetic process [GO_REF:0000123]

Gene products: ADE1, ADE12, ADE13, ADE16, ADE17, ADE2, ADE4, ADE57, ADE6, ADE8, ADK1, ADK2, CPX-1102, CPX-1103, GUA1, GUK1, IMD2, IMD3, IMD4, YNK1